Ligand: Ly6h
Organism: Mus musculus
Protein name: Lymphocyte antigen 6H

Receptors in cell-cell communication lists:
Cd36 (Platelet glycoprotein 4): listed by ConnectomeDB2025; inferred from the human pair; PMID 36178190